Pathway figure: Senolytic therapies
Paper: The Jekyll and Hyde of Cellular Senescence in Cancer. Dilara Demirci, et al. Cells. 2021 Feb;10(2):208. PMC7909764, F3
Candidate Homo sapiens genes, from OCR of the figure and alias matching: OXR1, CDK4, MDM2, BRD4
Candidate Mus musculus genes, from OCR of the figure and alias matching: Oxr1, Bc1, Cdk4, Mdm2, Brd4

Caption: Senolytic therapies. Senolytics mainly target the Senescent Cell Anti-apoptotic Pathways (SCAPs). The SCAPs are activated to protect senescent cells from apoptosis triggered by any form of pro-apoptotic insults, including the SASP. The most common SCAPs are Hsp90, Bcl-2 family proteins, p53, and the PI3K/Akt/mTOR pathway. Several senolytic agents identified to date are depicted. Directed targeting of senescent cells is achieved by the nanoparticle-based delivery of senolytics.
